Pathway figure: B-RAF kinase inhibition by Zelboraf, and molecular mechanisms underlying resistance to Zelboraf treatment
Paper: The genesis of Zelboraf: Targeting mutant B-Raf in melanoma. Matthew J. Davis, et al. J Cell Biol. 2012 Oct 1;199(1):15-19. PMC3461519, F2

Caption: B-RAF kinase inhibition by Zelboraf, and molecular mechanisms underlying resistance to Zelboraf treatment. (A) Raf kinases function as a critical node of a signal transduction pathway initiated at the cell membrane by RTK stimulation, leading to activation of the MAPK pathway. The constitutively stimulated kinase activity of B-RAF V600E oncogenic mutant in melanoma is blocked by Zelboraf (PLX4032) treatment, resulting in inhibition of tumor growth. (B) Molecular mechanism of resistance to Zelboraf treatment in melanoma. Drug resistance was shown to be mediated by different mechanisms that bypass PLX4032 inhibition of oncogenic mutant B-RAF, including expression of activated NRAS Q61K and KRAS K177N, activation of RTKs that reactivate MAPK and induce PI3K/AKT stimulation, or by mutational activation of members of the MEK kinase family. (C) Various positive and negative signals that regulate Raf and the MAPK pathway. The activity of RAF kinases is regulated by homo- and herterodimerization of the three Raf isoforms, and by interactions with additional factors that exert either positive (Src, KSR, and CNK) or negative (ERK, 14-3-3) effects on the MAPK signaling pathway. Red and yellow bars in the Raf molecule represent the regulatory αc helix.
